EC 4.2.3.202: hydropyrenol synthase (BRENDA)

Rinkel, J.; Rabe, P.; Chen, X.; Koellner, T.G.; Chen, F.; Dickschat, J.S. Mechanisms of the diterpene cyclases beta-pinacene synthase from Dictyostelium discoideum and hydropyrene synthase from Streptomyces clavuligerus (2017), Chemistry, 23, 10501-10505 .
Organisms: Streptomyces clavuligerus
Natural substrates and products: geranylgeranyl diphosphate -> hydropyrenol + diphosphate
Cloning: expressed in Escherichia coli
Names used: HPS